Selenium
Rattus, Comparative Toxicogenomics Database, MeSH D012643

Interactions in context:
- Selenium inhibits the reaction [[Lead co-treated with Aluminum co-treated with Mercury co-treated with Manganese] results in increased expression of HMOX1 protein] (PMID 36220500)
- [Zinc co-treated with Selenium] inhibits the reaction [[Lead co-treated with Aluminum co-treated with Mercury co-treated with Manganese] results in increased expression of HMOX1 protein] (PMID 36220500)
- Selenium inhibits the reaction [[Lead co-treated with Aluminum co-treated with Mercury co-treated with Manganese] results in increased expression of IL6 protein] (PMID 36220500)
- [Zinc co-treated with Selenium] inhibits the reaction [[Lead co-treated with Aluminum co-treated with Mercury co-treated with Manganese] results in increased expression of IL6 protein] (PMID 36220500)
- Selenium inhibits the reaction [[Lead co-treated with Aluminum co-treated with Mercury co-treated with Manganese] results in increased expression of NFE2L2 protein] (PMID 36220500)
- [Zinc co-treated with Selenium] inhibits the reaction [[Lead co-treated with Aluminum co-treated with Mercury co-treated with Manganese] results in increased expression of NFE2L2 protein] (PMID 36220500)
- Selenium inhibits the reaction [[Lead co-treated with Aluminum co-treated with Mercury co-treated with Manganese] results in increased expression of RELA protein] (PMID 36220500)
- [Zinc co-treated with Selenium] inhibits the reaction [[Lead co-treated with Aluminum co-treated with Mercury co-treated with Manganese] results in increased expression of RELA protein] (PMID 36220500)
- [Selenium co-treated with Zinc] inhibits the reaction [[Lead co-treated with Aluminum co-treated with Mercury co-treated with Manganese] results in decreased expression of and results in decreased activity of SOD1 protein] (PMID 36220500)
- Selenium inhibits the reaction [[Lead co-treated with Aluminum co-treated with Mercury co-treated with Manganese] results in decreased expression of and results in decreased activity of SOD1 protein] (PMID 36220500)
- Selenium inhibits the reaction [[Lead co-treated with Aluminum co-treated with Mercury co-treated with Manganese] results in increased expression of TNF protein] (PMID 36220500)
- [Zinc co-treated with Selenium] inhibits the reaction [[Lead co-treated with Aluminum co-treated with Mercury co-treated with Manganese] results in increased expression of TNF protein] (PMID 36220500)

Effects on cell and tissue processes:
- Selenium inhibits the reaction [[Lead co-treated with Aluminum co-treated with Mercury co-treated with Manganese] results in increased positive regulation of lymphocyte migration], in Liver (PMID 36220500)
- [Zinc co-treated with Selenium] inhibits the reaction [[Lead co-treated with Aluminum co-treated with Mercury co-treated with Manganese] results in increased positive regulation of lymphocyte migration], in Liver (PMID 36220500)
